MNXR198956: 5,6-Dihydrouracil:NADP+ oxidoreductase

Reaction: Uracil + H(+) + NADPH = 5,6-dihydrouracil + NADP(+)
Mass and charge balanced.
Compounds:
- Uracil (MNXM1368457; seedM:cpd00092), C4H4N2O2, charge 0, SMILES O=C1CC=NC(=O)N1
- H(+) (MNXM1; mnx:PROTON), H, charge 1, SMILES [H+]
- NADPH (MNXM738702; chebi:57783), C21H26N7O17P3, charge -4, SMILES NC(=O)C1=CN([C@@H]2O[C@H](COP(=O)([O-])OP(=O)([O-])OC[C@H]3O[C@@H](N4C=NC5=C4N=CN=C5N)[C@H](OP(=O)([O-])[O-])[C@@H]3O)[C@@H](O)[C@H]2O)C=CC1
- 5,6-dihydrouracil (MNXM506; chebi:15901), C4H6N2O2, charge 0, SMILES O=C1CCNC(=O)N1
- NADP(+) (MNXM5; chebi:58349), C21H25N7O17P3, charge -3, SMILES NC(=O)C1=CC=C[N+]([C@@H]2O[C@H](COP(=O)([O-])OP(=O)([O-])OC[C@H]3O[C@@H](N4C=NC5=C4N=CN=C5N)[C@H](OP(=O)([O-])[O-])[C@@H]3O)[C@@H](O)[C@H]2O)=C1
EC numbers: 1.3.1.2 (dihydropyrimidine dehydrogenase (NADP(+)))

The same reaction in each source database:
- ModelSEED rxn00720 (5,6-Dihydrouracil:NADP+ oxidoreductase; 4,5-dihydrothymine: oxidoreductase; 5,6-dihydrouracil:NADP+ 5-oxidoreductase; DHPDH; DHU dehydrogenase; DPD; Dihydrothymine dehydrogenase; Dihydrouracil dehydrogenase (NADP+); R00978; dehydrogenase, dihydrouracil (nicotinamide adenine dinucleotide phosphate); dihydropyrimidine dehydrogenase (NADP); dihydropyrimidine dehydrogenase (NADP+); dihydrothymine dehydrogenase; dihydrouracil dehydrogenase (NADP); hydropyrimidine dehydrogenase): NADP + Hydrouracil = NADPH + H+ + Uracil
- ModelSEED rxn27484 (DHU dehydrogenase; 1.3.1.2-RXN.d; 4,5-dihydrothymine: oxidoreductase; 5,6-Dihydrouracil:NADP+ oxidoreductase; 5,6-dihydrouracil:NADP+ 5-oxidoreductase; DHPDH; DPD; Dihydrothymine dehydrogenase; Dihydrouracil dehydrogenase (NADP+); dehydrogenase, dihydrouracil (nicotinamide adenine dinucleotide phosphate); dihydropyrimidine dehydrogenase (NADP); dihydropyrimidine dehydrogenase (NADP+); dihydrothymine dehydrogenase; dihydrouracil dehydrogenase (NADP); hydropyrimidine dehydrogenase): NADP + Hydrouracil = NADPH + H+ + Uracil
